energy-converting hydrogenase B subunit E
KEGG ortholog K14114
Symbol: ehbE

Functional classification
* KEGG Orthology (KO) > Not Included in Pathway or Brite > Unclassified: metabolism > Energy metabolism

Cross-references
* COG: COG1006

References
* Thauer RK et al. Methanogenic archaea: ecologically relevant differences in energy conservation. Nat Rev Microbiol 6:579-91 (2008) doi:10.1038/nrmicro1931
* Tersteegen A and Hedderich R. Methanobacterium thermoautotrophicum encodes two multisubunit membrane-bound [NiFe] hydrogenases. Transcription of the operons and sequence analysis of the deduced proteins. Eur J Biochem 264:930-43 (1999) doi:10.1046/j.1432-1327.1999.00692.x
* Anderson I et al. Genomic characterization of methanomicrobiales reveals three classes of methanogens. PLoS One 4:e5797 (2009) doi:10.1371/journal.pone.0005797
